# Fosamprenavir sodium (USAN)
KEGG drug D03837

## Properties
  Formula: C25H34N3O9PS. 2Na
  Exact mass: 629.1549
  Mol weight: 629.5705

## Efficacy
  Antiviral, HIV protease inhibitor

## Targets
  HIV protease

## Pathways of the targets
  Viral genome structure (ko03230)
  Viral life cycle - HIV-1 (ko03250)

## Metabolism
  Enzyme: CYP3A4

## Interactions
  CYP inhibition: CYP3A4

## Class
  Antiviral
  DG03107  Anti-HIV agent
  DG01647  HIV protease inhibitor
  Metabolizing enzyme substrate
  DG01633  CYP3A/CYP3A4 substrate
  DG02913  CYP3A4 substrate
  Metabolizing enzyme inhibitor
  DG02852  CYP3A/CYP3A4 inhibitor
  DG01522  CYP3A4 inhibitor

## Classification
  Anatomical Therapeutic Chemical (ATC) classification > J ANTIINFECTIVES FOR SYSTEMIC USE > J05 ANTIVIRALS FOR SYSTEMIC USE > J05A DIRECT ACTING ANTIVIRALS > J05AE Protease inhibitors > J05AE07 Fosamprenavir
  Drug groups > Antiviral > DG03107  Anti-HIV agent > DG01647  HIV protease inhibitor > DG00656  Fosamprenavir
  Drug groups > Metabolizing enzyme substrate > DG01633  CYP3A/CYP3A4 substrate > DG02913  CYP3A4 substrate > DG00656  Fosamprenavir
  Drug groups > Metabolizing enzyme inhibitor > DG02852  CYP3A/CYP3A4 inhibitor > DG01522  CYP3A4 inhibitor > DG00656  Fosamprenavir
  Antimicrobials > Antivirals > Polyprotein cleavage inhibitor > HIV protease inhibitor
  Drug metabolizing enzymes and transporters [br08309.html] > Drug metabolizing enzymes

## Comment
  Active form of prodrug: Amprenavir
  ATC code: J05AE07
  Chemical structure group: DG00656
  Product (DG00656): D03835<US>

## Cross-references
  CAS: 226700-80-7
  PubChem: 17397923
  LigandBox: D03837
